Pathway figure: Muscarinic Cholinoreceptors in Skeletal Muscle: Localization and Functional Role
Paper: Muscarinic Cholinoreceptors in Skeletal Muscle: Localization and Functional Role. I. V. Kovyazina, et al. Acta Naturae. 2023;15(4):eabg6539. PMC10790362, F2
Automatic matches of the figure's words to Homo sapiens gene names (unchecked): ADCY1, ADCY2, ADCY3, ADCY4, ADCY5, ADCY6, ADCY7, ADCY8, ADCY9, ADCY10, CHRNA4, MTOR, PIK3CA, PIK3CB, PIK3CD, PIK3CG, PIK3R3, PIK3R4, PIK3R5, PIK3R6, PIK3R1, PIK3R2, AKT1, AKT2, AKT3, CAMP

Caption: Schematic representation of the localization of M2 and M4 subtypes muscarinic acetylcholine receptors and the associated signaling pathways in the neuromuscular synapse of vertebrates [7, 8, 29, 48, 52, 58]; nAChR, nicotinic acetylcholine receptor; AC, adenylate cyclase; cAMP, cyclic adenosine monophosphate; PKC, protein kinase C; PKA, protein kinase A; A1/2A, adenosine receptor; PI3K/AKT/mTOR – the signaling pathway involving phosphatidylinositol 3-kinase, protein kinase B, and mTOR kinase
